# Phoxim (BAN)
KEGG drug D08373
Also called: Sebacil [veterinary] (TN)

## Properties
  Formula: C12H15N2O3PS
  Exact mass: 298.0541
  Mol weight: 298.30

## Efficacy
  Anthelmintic (veterinary), Acetylcholinesterase inhibitor

## Targets
  acetylcholinesterase (AChE)

## Comment
  organothiophosphate compound
  Same as: C18757

## Cross-references
  CAS: 14816-18-3
  PubChem: 96025059
  LigandBox: D08373
  NIKKAJI: J3.772I
